palmitoleate biosynthesis I (from (5Z)-dodec-5-enoate)

Organisms with evidence: Escherichia coli K-12 substr. MG1655
Source: MetaCyc

Steps:
1. a (5Z)-dodec-5-enoyl-[acp] + a malonyl-[acp] + H+ => a (7Z)-3-oxotetradec-7-enoyl-[acp] + a soluble [acyl-carrier protein] + CO2 (EC 2.3.1.179, 2.3.1.41; RXN-10654)
   enzyme: 3-oxo-cis-Δ7-tetradecenoyl-[acp] synthase [Escherichia coli], encoded by fabB (b2323); located in cytosol
2. a (7Z)-3-oxotetradec-7-enoyl-[acp] + NADPH + H+ => a (3R,7Z)-3-hydroxytetradec-7-enoyl-[acp] + NADP+ (EC 1.1.1.100; RXN-10655)
   enzyme: 3-oxo-cis-Δ7-tetradecenoyl-[acp] reductase [Escherichia coli], encoded by fabG (b1093); located in cytosol
3. a (3R,7Z)-3-hydroxytetradec-7-enoyl-[acp] => a (2E,7Z)-tetradeca-2,7-dienoyl-[acp] + H2O (EC 4.2.1.59; RXN-10656)
   enzyme: 3-hydroxy cis Δ7-tetradecenoyl-[acp] dehydratase [Escherichia coli], encoded by fabZ (b0180); located in cytosol
4. a (2E,7Z)-tetradeca-2,7-dienoyl-[acp] + NADH + H+ => a (7Z)-tetradec-7-enoyl-[acp] + NAD+ (EC 1.3.1.9; RXN-10657)
   enzyme: cis-Δ7-tetradecenoyl-[acp]:NAD+ oxidoreductase [Escherichia coli], encoded by fabI (b1288); located in cytosol
5. a (7Z)-tetradec-7-enoyl-[acp] + a malonyl-[acp] + H+ => a (9Z)-3-oxohexadec-9-enoyl-[acp] + a soluble [acyl-carrier protein] + CO2 (EC 2.3.1.179, 2.3.1.41; RXN-10658)
   enzyme: 3-oxo-cis-Δ9-hexadecenoyl-[acp] synthase [Escherichia coli], encoded by fabB (b2323); located in cytosol
6. a (9Z)-3-oxohexadec-9-enoyl-[acp] + NADPH + H+ => a (3R,9Z)-3-hydroxyhexadec-9-enoyl-[acp] + NADP+ (EC 1.1.1.100; RXN-10659)
   enzyme: 3-oxo-cis-Δ9-hexadecenoyl-[acp] reductase [Escherichia coli], encoded by fabG (b1093); located in cytosol
7. a (3R,9Z)-3-hydroxyhexadec-9-enoyl-[acp] => a (2E,9Z)-hexadeca-2,9-dienoyl-[acp] + H2O (EC 4.2.1.59; RXN-10660)
   enzyme: 3-hydroxy cis Δ9-hexadecenoyl-[acp] dehydratase [Escherichia coli], encoded by fabZ (b0180); located in cytosol
8. a (2E,9Z)-hexadeca-2,9-dienoyl-[acp] + NADH + H+ => a palmitoleoyl-[acp] + NAD+ (EC 1.3.1.9; RXN-10661)
   enzyme: palmitoleoyl-[acp]:NAD+ oxidoreductase [Escherichia coli], encoded by fabI (b1288); located in cytosol
9. a palmitoleoyl-[acp] + H2O => palmitoleate + a soluble [acyl-carrier protein] + H+ (EC 3.1.2.14; RXN-9550)
   enzyme: palmitoleoyl-[acp] thioesterase [Escherichia coli], encoded by tesA (b0494); located in periplasm (sensu Gram-negative Bacteria)
   enzyme: palmitoleoyl-[acp] thioesterase [Arabidopsis thaliana], encoded by FatB (At1g08510); located in plastid

Genes (6): fabB, fabG, fabZ, fabI, tesA, FatB

Identifier: PWY-6282
Synonyms: palmitoleic acid biosynthesis I; palmitoleate biosynthesis (anaerobic)
Pathway class: Palmitoleate Biosynthesis
Part of: superpathway of unsaturated fatty acids biosynthesis (E. coli); superpathway of fatty acids biosynthesis (E. coli)
Linked pathways: a (5Z)-dodec-5-enoyl-[acp] -> (5Z)-dodecenoate biosynthesis I; a palmitoleoyl-[acp] -> cis-vaccenate biosynthesis
Expected taxonomic range: Bacteria
Key reactions: 3-oxo-cis-delta7-tetradecenoyl-[acp] synthase; 3-oxo-cis-delta9-hexadecenoyl-[acp] synthase; (2E)-dec-2-enoyl-[acp] isomerase
References: PMID 8294460, 4901354, 6337151, 7002930, 6988423, 7548115, 14321753, 22188524, 6030882, 8246839, 23174186

Summary:
Palmitoleate is a common unsaturated fatty acid, found in bacteria, fungi [PMID 8294460], plants [PMID 7548115] and animals [PMID 14321753, 6030882]. It is formed in different organisms by different mechanisms. Only bacteria can produce unsaturated fatty acids anaerobically, and thus the key enzymes of this pathway (particularly fabA which catalyzes an early step - see (5Z)-dodec-5-enoate biosynthesis) have been targeted for development of new antibacterial agents [PMID 22188524, 23174186].

In Escherichia coli palmitoleate is one of only two unsaturated fatty acids (along with cis-vaccenate), which together comprise about one-half of the total fatty acid content of the organism. Palmitate, palmitoleate, and cis-vaccenate make up the bulk of the fatty acids found in Escherichia coli membranes [PMID 8246839].

Escherichia coli has three β-ketoacyl-ACP synthases (KAS): KASI, KASII and KASIII, encoded by fabB, fabF and fabH, respectively.

The extension of a (3Z)-dec-3-enoyl-[acp] to a palmitoleoyl-[acp] is believed to be catalyzed primarily by KASI ( fabB). Inactivation of this enzyme leads to a lack of unsaturated fatty acids [PMID 4901354]. On the other hand, overexpression of KASI leads to the overproduction of cis-vaccenate [PMID 6337151].

It has been shown that the basal ratio of saturated to unsaturated fatty acids in Escherichia coli is controlled by the level of two enzymes - β-hydroxyacyl-ACP dehydratase/isomerase ( fabA) and KASI ( fabB) [PMID 8246839]. The former introduces unsaturation (see (5Z)-dodec-5-enoate biosynthesis), while the other elongates the unsaturated fatty acid to the level of a palmitoleoyl-[acp] (this pathway).

Additional control over this ratio is provided by temperature. The proportion of unsaturated fatty acids is known to increase in Escherichia coli with lower growth temperature, a phenomenon found in most organisms that provides a mechanism for adjusting the lipid phase transition of the membrane phospholipids to differing temperatures. It has been shown that KASII ( fabF), which is responsible for the further elongation of the unsaturated fatty acids to the final level of cis-vaccenate (see cis-vaccenate biosynthesis), is more active at low temperatures (relative to the overall rate of fatty acid synthesis) than at high temperatures [PMID 7002930]. This relative increase results in the production of cis-vaccenate rather than palmitoleate. Because the former (but not the later) can be incorporated into both positions of sn-glycerol 3-phosphate, the synthesis of di-unsaturated phospholipids occurs and the thermotrophic phase transition of the membrane phospholipids is lowered [PMID 6988423].

palmitoleate is also found in some plants. For the biosynthesis of this compound in plants, see palmitoleate biosynthesis II (plants and bacteria).
